A human gene variant entry

Variations:
mutations; OmimVar: 601906

Networks:
WNT signaling (nt06505)

Diseases:
Split-hand/foot malformation (H00471)
Tooth agenesis (H00625)

Name of this variant: WNT10B mutation
KEGG variant 7480v1, Homo sapiens
Type: Loss of function
Gene: WNT10B  Wnt family member 10B

References:
Yu M et al. Genetic analysis: Wnt and other pathways in nonsyndromic tooth agenesis. Oral Dis 25:646-651 (2019) doi:10.1111/odi.12931
Martinez-Gil N et al. Wnt Pathway Extracellular Components and Their Essential Roles in Bone Homeostasis. Genes (Basel) 13:138 (2022) doi:10.3390/genes13010138
